NDUFS7: pathway-derived functional interactions
Reactome functional interaction network. Organism: Homo sapiens.

NDUFS7 is acted on by [activation] COQ10A, COQ10B, DMAC1, DMAC2, HSCB, HSPA9, LYRM2, NDUFAF8, PYURF.
NDUFS7 is functionally linked, without direction, to [same complex, shared input] ACAD9, COA1, ECSIT, MT-ND1, MT-ND2, MT-ND3, MT-ND4, MT-ND5, MT-ND6, NDUFA1, NDUFA10, NDUFA11, NDUFA12, NDUFA13, NDUFA2, NDUFA3, NDUFA5, NDUFA6, NDUFA7, NDUFA8, NDUFA9, NDUFAB1, NDUFAF1, NDUFAF2, NDUFAF3, NDUFAF4, NDUFAF5, NDUFAF6, NDUFAF7, NDUFB1, NDUFB10, NDUFB11, NDUFB2, NDUFB3, NDUFB4, NDUFB5, NDUFB6, NDUFB7, NDUFB8, NDUFB9, NDUFC1, NDUFC2, NDUFS1, NDUFS2, NDUFS3, NDUFS4, NDUFS5, NDUFS6, NDUFS8, NDUFV1, NDUFV2, NDUFV3, TIMMDC1, TMEM126B, TMEM186.
NDUFS7 is functionally linked, without direction, to [shared input] NUBPL.